Regulon: MdcY regulon
Species: Rhizobium etli CFN 42
Database: RegPrecise 3
Biological process: Malonate metabolism
Regulator family: GntR/Others
Regulator locus tag: RHE_CH00919
Regulog: MdcY - Rhizobiales
Regulator type: Transcription factor
Size: 4 genes in 2 operons
Method: comparative genomics reconstruction; positions are relative to the first gene's start codon

Regulated operons:
Operon mdcY
  Site: GTGTATACAC at -43 (score 4.8)
  mdcY (RHE_CH00919): Transcriptional regulator of malonate metabolism, GntR family
Operon matA-matB-matC
  Site: GTGTATACAC at -125 (score 4.8)
  matA (RHE_CH00920): Malonyl-CoA decarboxylase (EC 4.1.1.9)
  matB (RHE_CH00921): Malonyl-CoA synthase
  matC (RHE_CH00922): malonate transporter
